# MetR regulon

Organism: Vibrio shilonii AK1
Source: RegPrecise 3
Regulator type: Transcription factor
Regulation mode: repressor (activator)
Size: 4 genes in 4 operons
Method: comparative genomics reconstruction; positions are relative to the first gene's start codon

Regulated operons:
Operon glyA
  Site: ATGAGAAAACTGCAT at -157 (score 4.6)
  glyA (VSAK1_10503): Serine hydroxymethyltransferase (EC 2.1.2.1)
Operon metF
  Site: ATGAAAAAAATTCAT at -162 (score 5.5)
  metF (VSAK1_09463): 5,10-methylenetetrahydrofolate reductase (EC 1.5.1.20)
Operon metE
  Sites: ATGAATATCCCTCAT at -199 (score 4.7); TTGAATTAATTTCAT at -103 (score 5.1)
  metE (VSAK1_00952): 5-methyltetrahydropteroyltriglutamate--homocysteine methyltransferase (EC 2.1.1.14)
Operon metR
  Site: ATGAAATTAATTCAA at -109 (score 5.1)
  metR (VSAK1_00947): Homocysteine-responsive transcriptional regulator of methionine metabolism, LysR family

Biological process: Methionine biosynthesis
Effector: Homocysteine
Regulator family: LysR
Regulator locus tag: VSAK1_00947
Regulog: MetR - Vibrionales
